Pathway: petrobactin biosynthesis
Organism: Bacillus anthracis

Class: Siderophore biosynthesis

Member: Spermidine-citrate ligase, gene asbA (GBAA_1981), UniProt A0A0F7RJ52, EC 6.3.2.-
  spermidine + citrate + ATP = N(8)-citryl-spermidine + AMP + diphosphate + H(+) [RHEA:63808] PMID:17579415, PMID:19259597, PMID:22408253
  Function: Involved in the biosynthesis of petrobactin, a catecholate siderophore that functions in both iron acquisition and virulence (PubMed:16875672, PubMed:17189355, PubMed:22408253). Catalyzes the ATP-dependent condensation of citric acid and spermidine to form N(8)-citryl-spermidine (PubMed:17579415, PubMed:19259597, PubMed:22408253). It can also catalyze the condensation of several di- and triamine analogs of spermidine with citric acid and the condensation of the citric acid analog tricarballylic acid with spermidine (PubMed:19259597). Required for growth in iron-depleted medium and for full virulence in a mouse model of infection (PubMed:14756782).
  Evidence for the pathway: experimental (PMID:17189355, PMID:22408253)
Member: Citryl-spermidine/3,4-dihydroxybenzoyl-citryl-spermidine:spermidine ligase, gene asbB (GBAA_1982), UniProt Q81RQ8, EC 6.3.2.-
  N(8)-citryl-spermidine + spermidine + ATP = N(8),N'(8)-citryl-bis(spermidine) + AMP + diphosphate + H(+) [RHEA:63812] PMID:18758617, PMID:22408253
  N(1)-(3,4-dihydroxybenzoyl)-N(8)-citryl-spermidine + spermidine + ATP = N(1)-(3,4-dihydroxybenzoyl)-N(8),N'(8)-citryl-bis(spermidine) + AMP + diphosphate + H(+) [RHEA:63816] PMID:18758617, PMID:22408253
  Evidence for the pathway: experimental (PMID:17189355, PMID:18758617, PMID:22408253)
Member: 3,4-dihydroxybenzoate--[aryl-carrier protein] ligase, gene asbC (GBAA_1983), UniProt Q81RQ7, EC 6.2.1.62
  holo-[aryl-carrier protein] + 3,4-dihydroxybenzoate + ATP = 3,4-dihydroxybenzoyl-[aryl-carrier protein] + AMP + diphosphate [RHEA:62460] PMID:17346033
  3,4-dihydroxybenzoate + ATP + H(+) = 3,4-dihydroxybenzoyl-5'-AMP + diphosphate [RHEA:62468] PMID:17346033
  3,4-dihydroxybenzoyl-5'-AMP + holo-[aryl-carrier protein] = 3,4-dihydroxybenzoyl-[aryl-carrier protein] + AMP + H(+) [RHEA:62476] PMID:17346033
  Regulation: ATP-pyrophosphate exchange is inhibited in vitro by nonhydrolyzable acylsulfamate analogs that mimic the AsbC-bound intermediate 3,4-dihydroxybenzoyl-AMP.
  Function: Involved in the biosynthesis of petrobactin, a catecholate siderophore that functions in both iron acquisition and virulence (PubMed:17189355, PubMed:17346033). Catalyzes the adenylation of 3,4-dihydroxybenzoate (3,4-DHBA) to the corresponding AMP ester, followed by the transfer of the activated unit to the phosphopantetheine thiol of the aryl-carrier protein AsbD (PubMed:17346033).
  Evidence for the pathway: experimental (PMID:17189355, PMID:17346033)
Member: Acyl carrier protein AsbD, gene asbD (GBAA_1984), UniProt A0A0J1I1I3
  Function: Involved in the biosynthesis of petrobactin, a catecholate siderophore that functions in both iron acquisition and virulence (PubMed:17189355, PubMed:17346033). Aryl-carrier protein that activates 3,4-dihydroxybenzoate (3,4-DHBA) prior to its incorporation into petrobactin (PubMed:17346033).
  Evidence for the pathway: experimental (PMID:17189355, PMID:17346033)
Member: Petrobactin synthase, gene asbE (GBAA_1985), UniProt Q81RQ5, EC 2.3.2.-
  N(8)-citryl-spermidine + 3,4-dihydroxybenzoyl-[aryl-carrier protein] = N(1)-(3,4-dihydroxybenzoyl)-N(8)-citryl-spermidine + holo-[aryl-carrier protein] + H(+) [RHEA:64028] PMID:22408253
  N(8),N'(8)-citryl-bis(spermidine) + 3,4-dihydroxybenzoyl-[aryl-carrier protein] = N(1)-(3,4-dihydroxybenzoyl)-N(8),N'(8)-citryl-bis(spermidine) + holo-[aryl-carrier protein] + H(+) [RHEA:64024] PMID:22408253
  N(1)-(3,4-dihydroxybenzoyl)-N(8),N'(8)-citryl-bis(spermidine) + 3,4-dihydroxybenzoyl-[aryl-carrier protein] = petrobactin + holo-[aryl-carrier protein] + H(+) [RHEA:63820] PMID:22408253
  Function: Involved in the biosynthesis of petrobactin, a catecholate siderophore that functions in both iron acquisition and virulence (PubMed:17189355, PubMed:17346033, PubMed:22408253). Transfers the activated 3,4-dihydroxybenzoate (3,4-DHBA) moiety from 3,4-DHBA-loaded AsbD to different receipient molecules, including N-citryl-spermidine, N8,N'8-citryl-bis(spermidine) and N1-(3,4-dihydroxybenzoyl)-N8,N'8-citryl-bis(spermidine) (PubMed:22408253). Also catalyzes the transfer of the activated 3,4-DHBA moiety from 3,4-DHBA-loaded AsbD to spermidine to generate DHB-spermidine (DHB-SP) (PubMed:17346033).
  Evidence for the pathway: experimental (PMID:17189355, PMID:17346033, PMID:22408253)
Member: 3-dehydroshikimate dehydratase, gene asbF (BA_1986), UniProt Q81RQ4, EC 4.2.1.118
  3-dehydroshikimate = 3,4-dihydroxybenzoate + H2O [RHEA:24848] PMID:18955706
  Cofactors: Mn(2+)
  Evidence for the pathway: experimental (PMID:17189355)
